Ortholog: uncharacterized protein
KEGG ortholog K06945

[Functional classification]
  KEGG Orthology (KO) > Not Included in Pathway or Brite > Poorly characterized > Function unknown

[Genes in model organisms]
  Mycobacterium tuberculosis H37Rv: Rv3362c

[Cross-references]
  COG: COG2229
